MNXR193755: reaction in the MetaNetX namespace

Reaction: (2Z,4E)-2,8-dihydroxy-8-methyl-6-oxonona-2,4-dienoate + H2O = (2Z)-2-hydroxypenta-2,4-dienoate + 3-hydroxyisovaleric acid
Mass and charge balanced.
Compounds:
- (2Z,4E)-2,8-dihydroxy-8-methyl-6-oxonona-2,4-dienoate (MNXM1132797; metacycM:CPD-24219), C10H13O5, charge -1, SMILES CC(C)(O)CC(=O)/C=C/C=C(\O)C(=O)[O-]
- H2O (WATER; mnx:WATER), H2O, charge 0, SMILES [H]O[H]
- (2Z)-2-hydroxypenta-2,4-dienoate (MNXM1364412; chebi:67152), C5H5O3, charge -1, SMILES C=C/C=C(\O)C(=O)[O-]
- 3-hydroxyisovaleric acid (MNXM36533; chebi:37084), C5H10O3, charge 0, SMILES CC(C)(O)CC(=O)O

The same reaction in each source database:
- MetaCyc RXN-22234: (2Z,4E)-2,8-dihydroxy-8-methyl-6-oxonona-2,4-dienoate + H2O => 3-hydroxy-3-methylbutanoate + (2Z)-2-hydroxypenta-2,4-dienoate + H+
